Organism: Homo sapiens
Source: CPAD, pathway category

Members (10):
1. CUL4A, DLG5, IKBKE, LAMTOR5, LIFR, PDE5A, PRKG1, RASSF1, TCEAL9, YAP1

Category: Hippo signaling pathway